Regulated entity: CAP1
Type: protein
Organism: Homo sapiens
Identifier: Q01518
Protein name: Adenylyl cyclase-associated protein 1

Curated causal relations that act on it:
- GSK3B (Glycogen synthase kinase-3 beta) up-regulates the activity of CAP1 by phosphorylation at Ser308 (SAPKPQTsPSPKRAT), Ser310 (PKPQTSPsPKRATKK).
  Evidence (PMID 30123351; Homo sapiens, lung): We found that GSK3 phosphorylates S307 and S309 by using inhibitors LiCl. Inhibition of GSK3beta can cause loss of cell polarity as well as accumulation of stress fibers. We propose that GSK3 regulates CAP1 through at least two mechanisms. First, GSK3 (and potentially other kinases) phosphorylate CAP1 at S309 and promote CAP1 localization to the cytosol. Second, phosphorylation at S309 affects protein-protein interactions with actin and cofilin. The loss of this phospho-regulation by GSK3 inhibition is expected to disrupt CAP1 function and actin dynamics.